PDCD5
Type: protein
Organism: Homo sapiens
Identifier: O14737
Protein name: Programmed cell death protein 5

Curated causal relations that act on it:
CSNK2A1 (Casein kinase II subunit alpha) up-regulates PDCD5 by phosphorylation at Ser119 (NRRKVMDsDEDDDY).
  Evidence (PMID 19616514; Homo sapiens): Programmed cell death 5 (pdcd5), a protein involved in cell death and down-regulated in different forms of human tumors. Pdcd5 is phosphorylated in vitro by both ck2alpha subunit and by the ck2 holoenzyme at a residue, s118, which is found phosphorylated in vivo. Transfection of the non-phosphorylatable mutant (s118a) impairs the pdcd5 acceleration of either doxorubimicin- or uv-induced apoptosis in u2os cells

PPEF1 (Serine/threonine-protein phosphatase with EF-hands 1) destabilizes PDCD5 by dephosphorylation at Ser119 (NRRKVMDsDEDDDY).
  Evidence (PMID 28051100; Homo sapiens): Here, we report that the serine/threonine phosphatase PPEF-1 interacts with and dephosphorylates PDCD5 at Ser 119, which leads to PDCD5 destabilization. These results demonstrate that PPEF-1 reduces PDCD5 stability via PDCD5 dephosphorylation.